Relations of Homo sapiens GPR45 in Comparative Toxicogenomics Database, through Pathway Commons

GPR45 is affected by N(alpha)-methyl-L-tryptophan [PMID 31054353]; aristolochic acid A [PMID 33212167]; benzo[a]pyrene [PMID 22316170, 27901495]; bisphenol A [PMID 31601247]; fonofos [PMID 22847954]; iron dichloride [PMID 35984750]; parathion [PMID 22847954]; terbufos [PMID 22847954]; valproic acid [PMID 29154799].